MNXR157593: Galactolipid galactosyltransferase(20:5(5Z,8Z,11Z,14Z,17Z)/16:1(9Z))

Reaction: 1,2-Diacyl-sn-glycerol(16:1(9Z)/16:3(6Z,9Z,12Z)) (MNXM1091522) + Digalactosyl-diacylglycerol(20:5(5Z,8Z,11Z,14Z,17Z)/16:1(9Z)) (MNXM1092845) = 1,2-Diacyl-3-O-galactosyl-sn-glycerol(16:1(9Z)/16:3(6Z,9Z,12Z)) (MNXM1093368) + 1,2-Diacyl-3-O-galactosyl-sn-glycerol(20:5(5Z,8Z,11Z,14Z,17Z)/16:1(9Z)) (MNXM1093378)
Not balanced or not checked.

The same reaction in each source database:
- BiGG GGGT_EPA_HDE_14_h (Galactolipid galactosyltransferase(20:5(5Z,8Z,11Z,14Z,17Z)/16:1(9Z))): Digalactosyl-diacylglycerol(20:5(5Z,8Z,11Z,14Z,17Z)/16:1(9Z)) + 1,2-Diacyl-sn-glycerol(16:1(9Z)/16:3(6Z,9Z,12Z)) = 1,2-Diacyl-3-O-galactosyl-sn-glycerol(20:5(5Z,8Z,11Z,14Z,17Z)/16:1(9Z)) + 1,2-Diacyl-3-O-galactosyl-sn-glycerol(16:1(9Z)/16:3(6Z,9Z,12Z))
